Reaction: ATP + Coenzyme A + Pimelate <-> Diphosphate + AMP + 6-Carboxyhexanoyl-CoA (SABIO-RK)